Left side:
- all-trans-retinoate: CHEBI:35291; formula C20H27O2, charge -1; SMILES CC1=C(/C=C/C(C)=C/C=C/C(C)=C/C(=O)[O-])C(C)(C)CCC1
- reduced [NADPH--hemoprotein reductase]: GENERIC:11964; reactive part FMNH2 (CHEBI:57618)
- O2 [dioxygen]: CHEBI:15379; formula O2, charge 0; SMILES O=O
Right side:
- all-trans-5,6-epoxyretinoate [5,6-epoxyretinoate]: CHEBI:139183; formula C20H27O3, charge -1; SMILES CC(/C=C/C12OC1(C)CCCC2(C)C)=C\C=C\C(C)=C\C(=O)[O-]
- oxidized [NADPH--hemoprotein reductase]: GENERIC:11965; reactive part FMN (CHEBI:58210)
- H2O [water]: CHEBI:15377; formula H2O, charge 0; SMILES O
- H(+) [hydron]: CHEBI:15378; formula H, charge 1; SMILES [H+]
Reaction SMILES (left to right): CC1=C(/C=C/C(C)=C/C=C/C(C)=C/C(=O)[O-])C(C)(C)CCC1.CC1=C(C)C=C2C(=C1)NC1=C(NC(=O)NC1=O)N2C[C@H](O)[C@H](O)[C@H](O)COP(=O)([O-])[O-].O=O>>CC(/C=C/C12OC1(C)CCCC2(C)C)=C\C=C\C(C)=C\C(=O)[O-].CC1=C(C)C=C2C(=C1)/N=C1/C(=O)[N-]C(=O)N=C1N2C[C@H](O)[C@H](O)[C@H](O)COP(=O)([O-])[O-].[H]O[H].[H+]
Status: approved, chemically balanced.

Enzymes curated in Swiss-Prot (2 proteins, 2 organisms):
- Homo sapiens (Human): CYP2S1, Cytochrome P450 2S1 (Q96SQ9; physiological direction left-to-right; experimental; PMID:12711469)
- Mus musculus (Mouse): Cyp2s1, Cytochrome P450 2S1 (Q9DBX6; physiological direction left-to-right; by similarity)

Literature: PMID:12711469, PMID:11093772

These participants make up RHEA:55860: all-trans-retinoate + reduced [NADPH--hemoprotein reductase] + O2 = all-trans-5,6-epoxyretinoate + oxidized [NADPH--hemoprotein reductase] + H2O + H(+)
